Biosynthesis of type II polyketide products (pathway)

ModelSEED model template for microbial. Each reaction is followed by the functional roles that bring it into a model.

Tetrangomycin <=> H2O + Tetrangulol (rxn04485; gapfilling)
Urdamycinone B + dTDP-beta-L-rhodinose <=> H+ + dTDP + 100-1 (rxn04494; gapfilling)
dTDP-D-olivose + 100-1 <=> H+ + dTDP + Urdamycin B (rxn14030; conditional)
dTDP-D-olivose + 104-2 + dTDP-beta-L-rhodinose <=> 2 H+ + 2 dTDP + 124-1 (rxn15634; gapfilling)
Aklavinone + dTDP-L-rhodosamine <=> H+ + dTDP + Aclacinomycin T (rxn16172; conditional)
Aclacinomycin T + dTDP-L-2-deoxyfucose <=> H+ + dTDP + Aclacinomycin S (rxn16173; conditional)
100-2 + dTDP-beta-L-rhodinose <=> H+ + dTDP + Urdamycin G (rxn04502; gapfilling)
dTDP-D-olivose + Urdamycin G <=> H+ + dTDP + Urdamycin A (rxn14253; conditional)
epsilon-Rhodomycinone + dTDP-beta-L-daunosamine <=> H+ + dTDP + Rhodomycin D (rxn04516; conditional)
Premithramycin A1 + dTDP-beta-D-oliose <=> H+ + dTDP + Premithramycin A2' (rxn04549; conditional)
Premithramycin A2' + dTDP-beta-D-mycarose <=> H+ + dTDP + Premithramycin A3 (rxn04550; gapfilling)
Urdamycinone F <=> H2O + Aquayamycin (rxn04500; gapfilling)
Aquayamycin + dTDP-beta-L-rhodinose <=> H+ + dTDP + 100-2 (rxn04501; gapfilling)
S-Adenosyl-L-methionine + Aklanonic acid <=> S-Adenosyl-homocysteine + Aklanonic acid methyl ester (rxn04512; conditional)
Aklanonic acid methyl ester <=> Aklaviketone (rxn04513; conditional)
H+ + D 788-1 <=> CO2 + 13-Deoxycarminomycin (rxn04518; gapfilling)
S-Adenosyl-L-methionine + 4-Demethylpremithramycinone <=> S-Adenosyl-homocysteine + H+ + Premithramycinone (rxn04547; conditional)
dTDP-D-olivose + Premithramycinone <=> H+ + dTDP + Premithramycin A1 (rxn13989; conditional)
dTDP-D-olivose + Urdamycinone F + 2 dTDP-beta-L-rhodinose <=> 3 H+ + 3 dTDP + Urdamycin F (rxn15635; gapfilling)
NADPH + O2 + H+ + Feudomycin A => H2O + NADP + (13S)-13-Dihydrodaunorubicin (rxn15636; conditional)
7,9,12-Octaketide intermediate 3 => H2O + Octaketide bicyclic intermediate (rxn16154; conditional)
NADPH + H+ + Octaketide bicyclic intermediate <=> NADP + (S)-Chiral alcohol (rxn16155; gapfilling)
(S)-Hemiketal => (S)-Chiral alcohol (rxn16156; gapfilling)
(S)-Hemiketal => H2O + (S)-DNPA (rxn16157; conditional)
O2 + FMNH2 + 5-Deoxodihydrokalafungin => H2O + FMN + 2 H+ + Dihydrokalafungin (rxn16163; conditional)
NADH + H+ + Dihydrokalafungin => NAD + Dihydrokalafungin dihydroquinone form (rxn16161; gapfilling)
O2 + FMNH2 + Dihydrokalafungin dihydroquinone form => H2O + FMN + DHK-OH (rxn16162; conditional)
7,9,12-Decaketide intermediate 3 <=> 12-Deoxynogalonic acid (rxn16166; gapfilling)
O2 + H+ + 12-Deoxynogalonic acid => H2O + Nogalonic acid (rxn16168; conditional)
S-Adenosyl-L-methionine + Nogalonic acid <=> S-Adenosyl-homocysteine + NAME (rxn07140; conditional)
NAME <=> Auraviketone (rxn07141; conditional)
7,9,12-Decaketide intermediate 6 <=> 12-Deoxyaklanonic acid (rxn16167; gapfilling)
Aclacinomycin S => Aclacinomycin N (rxn16174; gapfilling)
O2 + Aclacinomycin N => H2O2 + Aclacinomycin A (rxn16175; gapfilling)
O2 + Aclacinomycin A => H2O2 + Aclacinomycin Y (rxn16176; conditional)
epsilon-Rhodomycinone => epsilon-Rhodomycin T (rxn16177; gapfilling)
H2O + epsilon-Rhodomycin T <=> H+ + Methanol + 15-Demethoxy-epsilon-rhodomycin (rxn16178; gapfilling)
O2 + 2 GSH + H+ + 15-Demethoxy-epsilon-rhodomycin => H2O + CO2 + Oxidized glutathione + beta-Rhodomycin (rxn16179; gapfilling)
7,9,12-Decaketide intermediate 3 <=> UWM6 (rxn16181; gapfilling)
4 H+ + Rabelomycin => UWM6 (rxn16182; gapfilling)
11-Deoxylandomycinone => Rabelomycin (rxn16187; gapfilling)
11-Deoxylandomycinone => Landomycin H (rxn16188; gapfilling)
Landomycin H => 8-D-Olivosyl-landomycin (rxn16198; gapfilling)
8-D-Olivosyl-landomycin => Landomycin D (rxn16189; gapfilling)
Landomycin D => Landomycin E (rxn16190; gapfilling)
7,12-Decaketide intermediate 1 <=> Decaketide tricyclic intermediate (rxn16191; gapfilling)
9,14-Decaketide intermediate 1 => H+ + Tetracenomycin F2 + ACP (rxn16196; gapfilling)
Tetracenomycin F2 <=> H2O + Tetracenomycin F1 (rxn04531; gapfilling)
8-Demethyltetracenomycin C => Elloramycin A (rxn16197; gapfilling)
NADPH + H+ + Octaketide bicyclic intermediate <=> NADP + (R)-Chiral alcohol (rxn16158; gapfilling)
(R)-Hemiketal => (R)-Chiral alcohol (rxn16159; gapfilling)
(R)-Hemiketal <=> H2O + (R)-DNPA (rxn16160; gapfilling)
NAME <=> Nogalaviketone (rxn16169; conditional)
NADPH + H+ + Nogalaviketone <=> NADP + Nogalavinone (rxn16170; gapfilling)
Nogalavinone => 1-OH-Nogalamycinone (rxn16171; gapfilling)
UWM6 => H2O + 2,3-Dehydro-UWM6 (rxn16183; gapfilling)
2,3-Dehydro-UWM6 => 4 H+ + Dehydrorabelomycin (rxn16184; gapfilling)
L-Isoleucine + 2,3-Dehydro-UWM6 => H2O + CO2 + Jadomycin A (rxn16185; gapfilling)
dTDP-D-olivose + UWM6 => H+ + dTDP + C1'-C9-Glycosylated UWM6 (rxn16186; conditional)